TOR3A (Homo sapiens): relations recorded in Comparative Toxicogenomics Database

TOR3A is affected by (+)-catechin [PMID 24763279]; 17beta-estradiol [PMID 19484750, 31614463]; Copper [PMID 20971185]; N(alpha)-methyl-L-tryptophan [PMID 31054353]; Selenium [PMID 19244175]; Vitamin E [PMID 19244175]; aflatoxin B1 [PMID 22100608]; aristolochic acid A [PMID 33212167]; benzo[a]pyrene [PMID 27901495]; bisphenol A [PMID 30816183, 31601247, 32528016, 33670352]; butanal [PMID 26079696]; cisplatin [PMID 27392435, 27594783]; copper(II) sulfate [PMID 19549813]; cyclosporin A [PMID 20106945]; diazinon [PMID 22964155]; dioxygen [PMID 26516004]; fulvestrant [PMID 31601247]; ivermectin [PMID 32959892]; paracetamol [PMID 22230336, 32479839, 33387578]; perfluorononanoic acid [PMID 32588087]; propanal [PMID 26079696]; sodium arsenite [PMID 28595984, 34032870]; testosterone enanthate [PMID 17440010]; urethane [PMID 28818685]; valproic acid [PMID 29154799].